2,2',3,4'-tetrahydroxybiphenyl (cpd47027) in ModelSEED biochemistry

formula C12H10O4, charge 0, mass 218.209; SMILES Oc1ccc(-c2cccc(O)c2O)c(O)c1; InChIKey ICMQNPUWZFJIFD-UHFFFAOYSA-N

MetaCyc CPD-25908

Formed in:
- NADH + O2 + H+ + 3-hydroxydibenzofuran => NAD + 2,2',3,4'-tetrahydroxybiphenyl (rxn59129)
Consumed in:
- O2 + 2,2',3,4'-tetrahydroxybiphenyl => H+ + 2-hydroxy-6-oxo-6-(2,4-dihydroxyphenyl)-hexa-2,4-dienoate (rxn60132)